Organism: Homo sapiens

Ligands in cell-cell communication lists:
- Ibuprofen: listed by MetaLinksDB; metabolite inhibition; score 726
- Indomethacin: listed by MetaLinksDB; metabolite inhibition; score 700
- Ketoprofen: listed by MetaLinksDB; metabolite inhibition; score 794; score 793

Receptor: SLC22A7
Protein name: Solute carrier family 22 member 7